One subsystem of iECP_1309, a genome-scale metabolic model of Escherichia coli 536: 1 reaction and 1 gene.

1. Deoxyadenylate kinase, EC 2.7.4.11, 2.7.4.13, 2.7.4.3
   ATP + DAMP ⇌ ADP + DADP  (cytosol)
   Genes: ECP_0535
   Rhea 23100, 23103; KEGG R01547; MetaNetX MNXR96117

Subsystem: purine metabolism